Kinetic measurements of one enzymatic reaction
Ovis aries: L-iditol 2-dehydrogenase (EC 1.1.1.14), SORD (P07846). Source: Substrate specificity of sheep liver sorbitol dehydrogenase (PMID 9461546).
  - forward direction; tissue liver; pH 9.9, 23.5 °C; kcat/Km((R)-1,2-Hexanediol) 1.88e+06 M^-1 s^-1, kcat 7.5 s^-1, Km((R)-1,2-Hexanediol) 0.004 M, concentration(NAD+) 0.001 M, concentration((R)-1,2-Hexanediol) 0.0008 to 0.02 M
  - forward direction; tissue liver; pH 7.4, 23.5 °C; Km((R)-1,2-Hexanediol) 0.0024 M, kcat 1 s^-1, concentration(NAD+) 0.001 M, concentration((R)-1,2-Hexanediol) 0.00048 to 0.012 M, kcat/Km((R)-1,2-Hexanediol) 4.17e+05 M^-1 s^-1

Reaction: NAD+ + (R)-1,2-Hexanediol <-> Unknown + NADH + H+ (SABIO-RK)